EC 4.2.1.3: aconitate hydratase (BRENDA) (part 2 of 5)
Reaction: citrate = cis-aconitate + H2O

Protein in Escherichia coli: aconitase A, aconitase B and aconitase C [Gruer 1997]; studied in [Hattori 1981, Prodromou 1991, Tang 2005]; K 12 strain JRG2387, enzyme form Acn A [Bennett 1995]; acnB (P36683) [Brock 2002, Williams 2002, Tsuchiya 2008]; and strain JRG3171, contains two major aconitases, AcnA and AcnB [Jordan 1999]; acnA (P25516), acnB (P36683) (acnA (P25516): AcnA; gene AcnA; acnB (P36683): AcnB; gene AcnB) [Tsuchiya 2009]
Natural substrates and products in Escherichia coli: aconitase B is the major isoenzyme which is synthesized earlier in the growth cycle than aconitase A and is subject to catabolite and anaerobic repression [Gruer 1997]; (Z)-2-methylaconitate + H2O <=> (2R,3S)-2-methylisocitrate (enzyme is involved in pathway of oxidation of propionate to pyruvate) [Brock 2002]; the HEAT-like domain, implies a role in protein-protein recognition [Williams 2002]; aconitase B is the major citric acid cycle aconitase and also a post-transcriptional regulator [Tang 2005]; cis-aconitate + H2O <=> isocitrate (aconitase catalyzes a reversible isomerization of citrate into isocitrate in the Krebs cycle) [Tsuchiya 2009]; citrate <=> cis-aconitate + H2O (aconitase catalyzes a reversible isomerization of citrate into isocitrate in the Krebs cycle) [Tsuchiya 2009]; cis-aconitate + H2O -> isocitrate [Tsuchiya 2008]; citrate -> cis-aconitate + H2O [Tsuchiya 2008]; weak interactions, which affects structure and function of the proteins, of aconitase B and isocitrate dehydrogenase, overview. Two monomeric AcnB regions associate with the homodimeric ICDH region. The versatile architecture of AcnB may alter the metabolic process involving the Krebs cycle [Tsuchiya 2008]
Substrates and products in Escherichia coli: isocitrate -> cis-aconitate + H2O [Bennett 1995, Prodromou 1991, Jordan 1999]; (2R,3S)-2-methylisocitrate -> (Z)-2-methylaconitate + H2O (enzyme is involved in pathway of oxidation of propionate to pyruvate) [Brock 2002]; (2R,3S)-2-methylisocitrate <=> (Z)-2-methyl-aconitate + H2O [Brock 2002]; no detectable activity with (2S,3S)-methylcitrate [Brock 2002]; cis-aconitate + H2O -> ? [Jordan 1999]; citrate -> cis-aconitate + H2O [Jordan 1999]; cis-aconitate + H2O <=> isocitrate [Tsuchiya 2009]; citrate <=> cis-aconitate + H2O [Tsuchiya 2009]; the substrate binding may induce a rearrangement of their relative positions. Such a conformational change may result in the negative cooperativity [Tsuchiya 2009]; the active sites within ICDH-AcnB catalyze the three consecutive reactions, in which citrate is converted to 2-oxoglutarate, via cisaconitate and isocitrate [Tsuchiya 2008]
Metals and ions in Escherichia coli: Iron (the active form contains a [4Fe-4S]+ cluster, the inactive form contains a [3Fe-4S]+ cluster) [Bennett 1995]; Iron (a significant proportion of the enzyme is in the inactive [3Fe-4S]1+ or apoenzyme forms. AcnB contains a much higher proportion of inactive enzyme than AcnA) [Jordan 1999]; Fe (a iron-mediated dimerization mechanism for switching AcnB between its catalytic and regulatory form is proposed) [Tang 2005]; Fe2+ (the iron-sulfur cluster, which constitutes the active site, is located at the interdomain boundary among the three enzyme domains, overview) [Tsuchiya 2009]; Mg2+ [Tsuchiya 2008]
Inhibitors (-) in Escherichia coli: 1,10-phenanthroline [Brock 2002]; EDTA [Brock 2002]
KM in Escherichia coli: 0.21 mM for (2R,3S)-2-methylisocitrate [Brock 2002]; two values are obtained for KM-value with isocitrate as substrate, depending on substrate concentration [Jordan 1999]; 0.016 mM for cis-aconitate (20°C, pH 7.4, enzyme form AcnB) [Jordan 1999]; 0.058 mM for cis-aconitate (20°C, pH 7.4, enzyme form AcnA) [Jordan 1999]; 1.16 mM for citrate (20°C, pH 7.4, enzyme form AcnA) [Jordan 1999]; 11 mM for citrate (20°C, pH 7.4, enzyme form AcnB) [Jordan 1999]; steady-state kinetics [Tsuchiya 2008]
Specific activity in Escherichia coli: 1.9 µmol/min/mg [Brock 2002]
Post-translational modification in Escherichia coli: a postranslational activation-inactivation mechanism might be operating [Prodromou 1991]
Variants in Escherichia coli: construction of a fusion protein of aconitase B and isocitrate dehydrogenase, ICDH and AcnB, i.e. ICDH-AcnB, structure determination of ICDH-AcnB, overview [Tsuchiya 2008]
Subunits in Escherichia coli: monomer (1 * 97500, SDS-PAGE) [Prodromou 1991]; x * 94000, SDS-PAGE [Brock 2002]; homodimer (structural modeling, homo-oligomerization of AcnA yields negative cooperativities in isomerization of isocitrate. In the AcnA homodimer, the intersubunit interface is composed of domains II and III. The iron-sulfur cluster, which constitutes the active site, is located at the interdomain boundary among the three domains, overview) [Tsuchiya 2009]; homodimer (structural modeling, homo-oligomerization of AcnB yields negative cooperativities in isomerization of isocitrate. In the AcnA homodimer, the intersubunit interface is composed of domains II and III. The iron-sulfur cluster, which constitutes the active site, is located at the interdomain boundary among the three domains, overview) [Tsuchiya 2009]; homodimer (structural analysis by X-ray scattering and modelling of wild-type and mutant enzymes, overview) [Tsuchiya 2008]
Molecular weight in Escherichia coli: 95000 Da (gel filtration) [Prodromou 1991]; 97500 Da (1 * 97500, SDS-PAGE) [Prodromou 1991]; 94000 Da (x * 94000, SDS-PAGE) [Brock 2002]
pH optimum in Escherichia coli: 7.5 (enzyme form AcnA and AcnB, the maximal activity of AcnB is nearly 2fold the activity of AcnA) [Jordan 1999]; 8 (assay at) [Tsuchiya 2008]
pH range in Escherichia coli: 5-10 (pH 5.0: about 75% of maximal activity, pH 10.0: about 60% of maximal activity, AcnA) [Jordan 1999]; 6-9 (pH 6.0: about 55% of maximal activity, pH 9.0: about 20% of maximal activity, AcnB) [Jordan 1999]
pI in Escherichia coli: 5.24 (theoretical value) [Brock 2002]
Stability in Escherichia coli: fluorocitrate protects from inactivation by O2 [Hattori 1981]; more than 50% of total aconitase activity is lost when cell-free extracts are prepared under air by a French press, by osmotic rupture of spheroplasts or by sonic treatment [Hattori 1981]
Oxidation stability in Escherichia coli: fluorocitrate protects from inactivation by O2 [Hattori 1981]; rapid inactivation by exposure to air [Brock 2002]
Crystal structure in Escherichia coli: 2.4 A structure of AcnB, hanging drop vapor diffusion at 17°C [Williams 2002]
Cloning in Escherichia coli: AcnB domain 5-4 polypeptide is expressed in Escherichia coli as a GST-AcnB5-4 fusion protein [Tang 2005]; gene AcnA, overexpression of the His-tagged protein in an ASKA library, i.e. the 'a complete set of Escherichia coli K-12 ORF archive library [Tsuchiya 2009]; gene ACnB, overexpression of the His-tagged protein in an ASKA library [Tsuchiya 2009]; gene acnB, expression of wild-type enzyme and the fusion protein ICDH-AcnB in Escherichia coli strain BL21 (DE3) [Tsuchiya 2008]
Purification in Escherichia coli: enzyme form AcnA [Bennett 1995]; AcnA and AcnB [Jordan 1999]; native and SeMet [3Fe-4S] form of AcnB expressed in Escherichia coli [Williams 2002]; recombinant AcnB5-4 polypeptide [Tang 2005]; recombinant His-tagged AcnA by metal affinity chromatography [Tsuchiya 2009]; recombinant His-tagged AcnB by metal affinity chromatography [Tsuchiya 2009]; recombinant enzymes from Escherichia coli strain BL21(DE3) by gel filtration [Tsuchiya 2008]
Names used in Escherichia coli: AcnB [Brock 2002, Williams 2002, Tang 2005, Tsuchiya 2008]; aconitase B [Brock 2002, Tang 2005, Tsuchiya 2008]; aconitase [Tsuchiya 2009]; AcnB is a member of the aconitase family [Tsuchiya 2008]

Protein in Sus scrofa: studied in [Pickworth Glusker 1971, Scholze 1983, Gawron 1974, Robbins 1985, Robbins 1982, Lee 1977, Kennedy 1972, Costello 1997, Zheng 1990, Baldwin 1991, Tortora 2007]; ACO2 (P16276) [Lloyd 1999]
Substrates and products in Sus scrofa: cis-aconitate + H2O <=> citrate [Pickworth Glusker 1971]; cis-aconitate + H2O <=> isocitrate [Pickworth Glusker 1971]; citrate <=> cis-aconitate + H2O [Pickworth Glusker 1971]; citrate <=> isocitrate [Pickworth Glusker 1971]; isocitrate <=> citrate [Pickworth Glusker 1971]; isocitrate <=> cis-aconitate + H2O [Pickworth Glusker 1971]; citrate -> cis-aconitate + H2O [Costello 1997]; the mechanism requires that the intermediate product cis-aconitate, flip over by 180° about the Calpha-Cbeta double bond [Lloyd 1999]
Metals and ions in Sus scrofa: Iron (crystallographic evidence for a three-iron center) [Robbins 1985]; Iron (iron-sulfur enzyme) [Robbins 1982]; Iron (contains 2 gatoms of non-heme iron per mol of enzyme) [Kennedy 1972]; Iron (Cys358, Cys421 and Cys424 are ligands to the Fe-S cluster in the inactive [3Fe-4S] form and the active [4Fe-4S] form) [Zheng 1990]; Iron (in the S642A:citrate complex citrate is directly coordinated to Fe4 of the [4Fe-4S] cluster via Cbeta carboxyl and hydroxyl oxygen atoms) [Lloyd 1999]; Iron ([4Fe-4S] cluster) [Tortora 2007]
Inhibitors (-) in Sus scrofa: 1,2,3,4-tetracarboxycyclopentane (competitive) [Pickworth Glusker 1971]; 1,2,3-tricarboxycyclopentene-1 (competitive) [Pickworth Glusker 1971]; 1,3,5-tricarboxypentane (competitive) [Pickworth Glusker 1971]; 4-hydroxy-2-oxoglutarate (competitive) [Pickworth Glusker 1971]; Fluorocitrate (linear competitive) [Pickworth Glusker 1971]; oxaloacetate (parabolic noncompetitive) [Pickworth Glusker 1971]; Oxalomalate (competitive) [Pickworth Glusker 1971]; Phthalic acid (competitive) [Pickworth Glusker 1971]; pyromellitic acid (competitive) [Pickworth Glusker 1971]; trans-aconitate (linear competitive) [Pickworth Glusker 1971]; tricarballylate [Pickworth Glusker 1971, Gawron 1974]; trimellitic acid (competitive) [Pickworth Glusker 1971]; trimesic acid (competitive) [Pickworth Glusker 1971]; p-hydroxymercuribenzoate [Gawron 1974]; Zn2+ (inhibition of mitochondrial isoenzyme) [Costello 1997]; nitric oxide (brief exposure leads to a reversible inhibition competitive with isocitrate. subsequently, an irreversible inactivation is observed) [Tortora 2007]; nitrosoglutathione (irreversible inactivation both in presence and absence of substrate) [Tortora 2007]; peroxynitrite (reacts with [4Fe-4S] cluster yielding an inactive [3Fe-4S] enzyme. Carbon dioxide enhances the reaction. Peroxynitrite also induces aconitase tyrosine nitration, without contributing to inactivation) [Tortora 2007]
Ki in Sus scrofa: 0.035 mM for nitric oxide (reversible inhibition after brief exposure) [Tortora 2007]
Localisation in Sus scrofa: mitochondrion [Pickworth Glusker 1971, Costello 1997, Zheng 1990, Lloyd 1999, Tortora 2007]
Source tissue in Sus scrofa: heart [Pickworth Glusker 1971, Scholze 1983, Gawron 1974, Robbins 1985, Robbins 1982, Lee 1977, Kennedy 1972, Zheng 1990, Tortora 2007]; prostate gland [Costello 1997]; gastric corpus mucosa [Baldwin 1991]
Post-translational modification in Sus scrofa: side-chain modification (traces of carbohydrate of less than 1%) [Scholze 1983]; proteolytic modification (the porcine heart enzyme is synthesized as a precursor containing a mitochondrial targeting sequence of 27 amino acid residues which is cleaved to yield a mature enzyme of 754 amino acids) [Zheng 1990]
Subunits in Sus scrofa: x * 82754, calculation from nucleotide sequence [Zheng 1990]
Molecular weight in Sus scrofa: 89000 Da (equilibrium sedimentation) [Pickworth Glusker 1971]; 67000 Da (gel filtration) [Scholze 1983]; 79000 Da (ultracentrifugation) [Scholze 1983]; 66000 Da (gel filtration) [Kennedy 1972]; 82754 Da (x * 82754, calculation from nucleotide sequence) [Zheng 1990]
pH optimum in Sus scrofa: 7.5 (glycerophosphate buffer) [Pickworth Glusker 1971]; 7.7 (phosphate buffer) [Pickworth Glusker 1971]; 8.1 (N-ethylmorpholine buffer) [Pickworth Glusker 1971]; 8.6 (veronal acetate buffer) [Pickworth Glusker 1971]
Storage in Sus scrofa: -20°C, enzyme frozen after dialysis against 0.05 M Tris-HCl, pH 7.5, complete inactivation after 10 days [Gawron 1974]
Crystal structure in Sus scrofa: crystallographic evidence for a three-iron center [Robbins 1985]; 1.8 A resolution crystal structure of the S642A:citrate complex of mitochondrial aconitase [Lloyd 1999]; computational modeling of aconitase inactivation by superoxide and nitric oxide [Tortora 2007]
Cloning in Sus scrofa: expression in Escherichia coli [Tortora 2007]

Protein in Bos taurus: studied in [Pickworth Glusker 1971, Schloss 1984, Scholze 1983, Ramsay 1984, Ryden 1984, Lauble 1996, Costello 1997, Kennedy 1992]; isoform aconitase 2 [Hunzinger 2006]
Natural substrates and products in Bos taurus: iron-responsive element binding protein is required in the posttranscriptional regulation of ferritin mRNA translation and stabilization of transferrin receptor mRNA [Kennedy 1992]
Substrates and products in Bos taurus: cis-aconitate + H2O <=> citrate [Pickworth Glusker 1971]; cis-aconitate + H2O <=> isocitrate [Pickworth Glusker 1971]; citrate <=> cis-aconitate + H2O [Pickworth Glusker 1971]; citrate <=> isocitrate [Pickworth Glusker 1971]; isocitrate <=> citrate [Pickworth Glusker 1971]; isocitrate <=> cis-aconitate + H2O [Pickworth Glusker 1971]; alpha-methyl-cis-aconitate -> alpha-methylisocitrate [Schloss 1984]; citrate -> isocitrate [Schloss 1984, Kennedy 1992]; isocitrate -> citrate [Schloss 1984]; citrate -> cis-aconitate + H2O [Costello 1997, Kennedy 1992]; cis-aconitate + H2O -> isocitrate [Kennedy 1992]; isocitrate -> cis-aconitate + H2O [Kennedy 1992]
Metals and ions in Bos taurus: Iron (inactive aconitase contains an oxidized [3Fe-4S]+cluster. Full activity is achieved with one electron per 3Fe cluster and at least 0.6 gatoms of Fe2+ per mol. The process involves building up of [4Fe-4S]2+ clusters) [Ramsay 1984]; Iron (inactive aconitase contains a single [3Fe-4S]cluster) [Ryden 1984]; Iron (cytosolic and mitochondrial isoenzyme require an intact [4Fe-4S] cluster. Mitochondrial aconitase is isolated predominantly in the [3Fe-4S] form (Fe/S ratio of 0.73) and must be activated by the addition of Fe2+. The cytoplasmic aconitase as isolated is about 80% active with a Fe/S ratio of 1.1) [Kennedy 1992]
Inhibitors (-) in Bos taurus: Fluorocitrate [Pickworth Glusker 1971]; threo-Ls-isocitrate (competitive) [Pickworth Glusker 1971]; tricarballylate (linear competitive) [Pickworth Glusker 1971]; Fluorocitrate (mechanism-based inhibitor) [Lauble 1996]; Zn2+ (inhibition of mitochondrial isoenzyme) [Costello 1997]
KM in Bos taurus: 0.007 mM for cis-aconitate (liver enzyme) [Pickworth Glusker 1971]; 0.034 mM for isocitrate (liver enzyme) [Pickworth Glusker 1971]; 0.099 mM for cis-aconitate (heart enzyme) [Pickworth Glusker 1971]; 0.139 mM for isocitrate (heart enzyme) [Pickworth Glusker 1971]; 0.2 mM for citrate (liver enzyme) [Pickworth Glusker 1971]; 0.95 mM for citrate (heart enzyme) [Pickworth Glusker 1971]; pH-dependence of kinetic parameters [Schloss 1984]; 0.0048 mM for cis-aconitate [Schloss 1984]; 0.0089 mM for 2-methyl cis-aconitate [Schloss 1984]; 0.012 mM for isocitrate [Schloss 1984]; 0.032 mM for methylisocitrate [Schloss 1984]; 0.14 mM for citrate [Schloss 1984]
Specific activity in Bos taurus: 21.4 µmol/min/mg [Kennedy 1992]
Localisation in Bos taurus: mitochondrion [Pickworth Glusker 1971, Ramsay 1984, Lauble 1996, Costello 1997]; cytosol [Costello 1997]; cytosol (identical with iron-responsive element binding protein) [Kennedy 1992]; mitochondrion (analysis of mitochondrial proteome, identification of two particular N-formylkynurenine modifications of enzyme) [Hunzinger 2006]
Source tissue in Bos taurus: heart [Pickworth Glusker 1971, Schloss 1984, Scholze 1983, Ramsay 1984, Ryden 1984, Hunzinger 2006]; liver [Pickworth Glusker 1971, Schloss 1984, Kennedy 1992]
Post-translational modification in Bos taurus: side-chain modification (traces of carbohydrate of less than 1%) [Scholze 1983]; identification of two mitochondrial forms of enzyme with N-formylkynurenine modifications [Hunzinger 2006]
Subunits in Bos taurus: monomer (1 * 83000, SDS-PAGE) [Ryden 1984]; x * 87606, calculated. By IEF-PAGE, identification of 9 different forms of 91000-93000 Da [Hunzinger 2006]
Molecular weight in Bos taurus: 80900 Da (low speed equilibrium sedimentation) [Ryden 1984]; 83000 Da (1 * 83000, SDS-PAGE) [Ryden 1984]; 87606 Da (x * 87606, calculated. By IEF-PAGE, identification of 9 different forms of 91000-93000 Da) [Hunzinger 2006]
pI in Bos taurus: 6.5-7.2 (by IEF-PAGE, identification of 9 different forms with pI-values from 6.5-7.2) [Hunzinger 2006]; 8.1 (calculated) [Hunzinger 2006]
Crystal structure in Bos taurus: crystal structure of enzyme-fluorocitrate complex [Lauble 1996]

Protein in Rattus rattus: studied in [Eprintsev 2002, Andreeshcheva 2004]
Natural substrates and products in Rattus rattus: toxic hepatitis is accompanied by inactivation of aconitate hydratase. Inhibition of the enzyme probably contributes to intracellular accumulation of citrate and inhibition of the Fenton reaction [Andreeshcheva 2004]
Metals and ions in Rattus rattus: Fe2+ (enzyme activity increases 2-4fold in presence of both Fe2+ and cysteine. 0.1-1 mM Fe2+ and 0.05-0.5 mM cysteine) [Eprintsev 2002]; Fe2+ (activates the enzyme under normal conditions and in animals with toxic hepatitis. The stimulatory effect of Fe2+ in concentrations below 1 mM is less pronounced than in animals with toxic hepatitis) [Andreeshcheva 2004]
Activators (+) in Rattus rattus: cysteine (enzyme activity increases 2-4fold in presence of both Fe2+ and cysteine. 0.1-1 mM Fe2+ and 0.05-0.5 mM cysteine) [Eprintsev 2002]
Inhibitors (-) in Rattus rattus: D-glucose 1-phosphate [Eprintsev 2002]; D-glucose 6-phosphate [Eprintsev 2002]; fumarate [Eprintsev 2002]; glyoxylate [Eprintsev 2002]; H2O2 (2.3 mM, 90-95% inhibition) [Eprintsev 2002]; malate [Eprintsev 2002]; oxaloacetate [Eprintsev 2002]; succinate [Eprintsev 2002]; trans-aconitate [Eprintsev 2002]
Ki in Rattus rattus: 0.14 mM for glyoxylate (mitochondrial enzyme, with isocitrate as substrate) [Eprintsev 2002]; 0.33 mM for succinate (mitochondrial enzyme, with isocitrate as substrate) [Eprintsev 2002]; 0.4 mM for fumarate (mitochondrial enzyme, with isocitrate as substrate) [Eprintsev 2002]; 0.42 mM for glyoxylate (cytosolic enzyme, with isocitrate as substrate) [Eprintsev 2002]; 0.51 mM for fumarate (cytosolic enzyme, with isocitrate as substrate) [Eprintsev 2002]; 0.61 mM for succinate (cytosolic enzyme, with isocitrate as substrate) [Eprintsev 2002]; 0.81 mM for D-glucose 1-phosphate (mitochondrial enzyme, with isocitrate as substrate) [Eprintsev 2002]; 1.03 mM for oxaloacetate (mitochondrial enzyme, with isocitrate as substrate) [Eprintsev 2002]; 1.14 mM for D-glucose 6-phosphate (mitochondrial enzyme, with isocitrate as substrate) [Eprintsev 2002]; 1.37 mM for trans-aconitate (mitochondrial enzyme, with isocitrate as substrate) [Eprintsev 2002]; 1.81 mM for malate (cytosolic enzyme, with isocitrate as substrate) [Eprintsev 2002]; 1.9 mM for D-glucose 1-phosphate (cytosolic enzyme, with isocitrate as substrate) [Eprintsev 2002]; 2.35 mM for D-glucose 6-phosphate (cytosolic enzyme, with isocitrate as substrate) [Eprintsev 2002]; 2.8 mM for oxaloacetate (cytosolic enzyme, with isocitrate as substrate) [Eprintsev 2002]; 2.94 mM for malate (mitochondrial enzyme, with isocitrate as substrate) [Eprintsev 2002]; 3.41 mM for trans-aconitate (cytosolic enzyme, with isocitrate as substrate) [Eprintsev 2002]
Specific activity in Rattus rattus: 6.13 µmol/min/mg (mitochondrial enzyme) [Eprintsev 2002]; 11.1 µmol/min/mg (cytosolic enzyme) [Eprintsev 2002]
Localisation in Rattus rattus: cytosol (79% cytosolic enzyme and 21% mitochondrial enzyme for control animals, 83% cytosolic enzyme and 17% mitochondrial enzyme for starving animals) [Eprintsev 2002]; mitochondrion (79% cytosolic enzyme and 21% mitochondrial enzyme for control animals, 83% cytosolic enzyme and 17% mitochondrial enzyme for starving animals) [Eprintsev 2002]
Source tissue in Rattus rattus: liver [Eprintsev 2002]; liver (under normal conditions and during toxic hepatitis. Toxic hepatitis is accompanied by inactivation of aconitate hydratase) [Andreeshcheva 2004]
Subunits in Rattus rattus: dimer (2 * 41000, mitochondrial enzyme, SDS-PAGE) [Eprintsev 2002]; dimer (2 * 45000, cytosolic enzyme, SDS-PAGE) [Eprintsev 2002]
Molecular weight in Rattus rattus: 41000 Da (2 * 41000, mitochondrial enzyme, SDS-PAGE) [Eprintsev 2002]; 45000 Da (2 * 45000, cytosolic enzyme, SDS-PAGE) [Eprintsev 2002]; 84000 Da (mitochondrial enzyme, gel filtration) [Eprintsev 2002]; 96000 Da (cytosolic enzyme, gel filtration) [Eprintsev 2002]
pH optimum in Rattus rattus: 7.8-8 [Eprintsev 2002]
Temperature optimum in Rattus rattus: 15 °C [Eprintsev 2002]
Storage in Rattus rattus: 4°C, activity of the highly purified cytosolic enzyme decreases by 15-20% during the first 24 h of storage and then by 5% every 24 h, the mitochondrial enzyme decreases 35-40% during the first 24 h and then by 15% every 24 h [Eprintsev 2002]
Names used in Rattus rattus: AH [Eprintsev 2002]

Protein in Mus musculus: studied in [Gehring 1999, Zhang 2007, Yarian 2006a, Yarian 2006b]; Aco1 (P28271) [Matasova 2008]; Aco2 (Q99KI0) [Fernandes 2015]
Natural substrates and products in Mus musculus: iron regulatory protein-1 controls the expression of several mRNAs by binding to iron-responsive elements in their untranslated regions. In iron-replete cells, a 4Fe-4S cluster converts IRP-1 to cytoplasmic aconitase. Iron regulatory protein activity is restored by cluster loss in response to iron starvation, NO, or extracellular H2O2 [Gehring 1999]; role of aconitate hydratase and structurally similar iron-regulatory protein in maintenance of homeostasis of cell iron, overview. Regulation, overview [Matasova 2008]
Metals and ions in Mus musculus: Iron (iron regulatory protein-1 controls the expression of several mRNAs by binding to iron-responsive elements in their untranslated regions. In iron-replete cells, a 4Fe-4S cluster converts IRP-1 to cytoplasmic aconitase. Iron regulatory protein activity is restored by cluster loss in response to iron starvation, NO, or extracellular H2O2) [Gehring 1999]; Fe2+ (required, binding structure in the [Fe-S] cluster, mechanism of activation of the enzyme by Fe2+, overview) [Matasova 2008]
Activators (+) in Mus musculus: menadione sodium bisulfite (causes a modest activation of IRP-1 to bind to iron resonsive elements within 15-30 min. Menadione-induced oxidative stress leads to post-translational inactivation of both genetic and enzymatic functions of IRP-1 by a mechanism that lies beyond the classical Fe-S cluster switch and exerts multiple effects on cellular iron metabolism) [Gehring 1999]; the maximal activity requires the presence of sulfhydryl compounds in the medium [Matasova 2008]; acetyl-CoA-driven acetylation leads to about 45% activation. The increase in activity is a result of increased maximal velocity [Fernandes 2015]
Inhibitors (-) in Mus musculus: hydrogen peroxide (inhibits enzyme activity in cell-free extracts) [Zhang 2007]; citrate (citrate accumulation under enzyme inhibition restricts the formation of hydroxyl radical in the Fenton reaction through the binding of iron ions, and it thus protects the enzyme from inactivation) [Matasova 2008]; fructose-6-phosphate [Matasova 2008]; superexpression of mitochondrial ferritin in mouse cells leads to iron deficiency in the cytosol, decrease in the level of cytosolic ferritin, and inhibition of cAH and mAH isozyme activities. Enzyme competitive inhibition by di- and tricarboxylic acids, and inactivation due to modification of cysteine and tyrosine residues [Matasova 2008]; oxalosuccinate [Matasova 2008]; superoxide anion radical [Matasova 2008]; Zn2+ (a specific inhibitor of mitochondrial isozyme) [Matasova 2008]
Localisation in Mus musculus: mitochondrion (significant decrease in activity with age, accompanied by relatively subtle alterations in activities of other citric acid cycle enzymes. Changes contribute to a decline in overall efficiency of mitochondrial bioenegetics with age) [Yarian 2006a]; cytosol (cytosolic isozyme cAH) [Matasova 2008]; cytosol (IRP1 is a cytosolic isozyme devoid of labile Fe2+) [Matasova 2008]; mitochondrion (mitochondrial isozyme mAH) [Matasova 2008]; mitochondrion [Fernandes 2015]; mitochondrion (an age-related decrease in aconitase activity along with relatively subtle alterations in activities of other citric acid cycle enzymes may contribute to a decline in the overall efficiency of mitochondrial bioenergetics. The maximal activity of aconitase in mitochondria of 16-month-old (118 nmol aconitate/min/mg protein) and 24-month-old (108 nmol/min/mg protein) mice is consistently less than that from 6-month-old (147 aconitate/min/mg protein) mice) [Yarian 2006b]
Source tissue in Mus musculus: fibroblast (B6) [Gehring 1999]; extensor digitorum longus (repeated contractions increase aconitase activity by 50%. Increase is not accompanied by increase in aconitase protein, but is markedly inhibited by cyclosporin A) [Zhang 2007]; soleus (repeated contractionsdo not alter aconitase activity) [Zhang 2007]; kidney [Yarian 2006a, Yarian 2006b]; hepatoma cell [Matasova 2008]; liver [Matasova 2008]; heart [Fernandes 2015]
Post-translational modification in Mus musculus: phosphoprotein (aconitase is phosphorylated on serine residues. Increase in extensor digitorum longus muscle enzyme activity upon repeated contraction is inhibited by cyclosporin A, an inhibitor of the protein phosphates calcineurin) [Zhang 2007]; acetylation (in vitro chemical acetylation with either acetic anhydride or acetyl-CoA results in increased aconitase activity that is reversed with SIRT3 treatment. Lysine residues K31, K138, K144, K401, K549, K689, K700, K701, and K723 represent the most responsive sites. A high fat diet (60% kcal from fat) also shows significantly increased mitochondrial aconitase activity without changes in protein level and produces increased aconitase acetylation at multiple sites) [Fernandes 2015]
Variants in Mus musculus: naturally occuring IRP1 has no [Fe-S] cluster and is devoid of aconitase activity due to the absence of cysteine residues binding the [Fe-S] cluster in the active center [Matasova 2008]
Crystal structure in Mus musculus: molecular modeling suggests acetylation at K144 may perturb the tertiary structure of the enzyme [Fernandes 2015]
Application in Mus musculus: medicine (a high fat diet (60% kcal from fat) shows significantly increased mitochondrial aconitase activity without changes in protein level and produces increased aconitase acetylation at multiple sites) [Fernandes 2015]
Names used in Mus musculus: iron regulatory protein 1 [Gehring 1999]; IRP-1 [Gehring 1999]; aconitase [Matasova 2008]; Aconitate hydratase [Matasova 2008]; IRP1 [Matasova 2008]; Aco2 [Fernandes 2015]

References:
[Pickworth Glusker 1971] Pickworth Glusker, J. Aconitase (1971), The Enzymes, 3rd Ed. (Boyer, P. D. , ed. ), 5, 413-439.
[Gruer 1997] Gruer, M.J.; Bradbury, A.J.; Guest, J.R. Construction and properties of aconitase mutants of Escherichia coli (1997), Microbiology, 143, 1837-1846.
[Schloss 1984] Schloss, J.V.; Emptage, M.H.; Cleland, W.W. pH profiles and isotope effects for aconitases from Saccharomycopsis lipolytica, beef heart, and beef liver. alpha-Methyl-cis-aconitate and threo-Ds-alpha-methylisocitrate as substrates (1984), Biochemistry, 23, 4572-4580.
[Scholze 1983] Scholze, H. Studies on aconitase species from Saccharomyces cerevisiae, porcine and bovine heart, obtained by a modified isolation method (1983), Biochim. Biophys. Acta, 746, 133-137.
[Gawron 1974] Gawron, O.; Kennedy, M.C.; Rauner, R.A. Properties of pig heart aconitase (1974), Biochem. J., 143, 717-722.
[Robbins 1985] Robbins, A.H.; Stout, C.D. Iron-sulfur cluster in aconitase. Crystallographic evidence for a three-iron center (1985), J. Biol. Chem., 260, 2328-2333.
[Ramsay 1984] Ramsay, R.R.; Singer, T.P. Molecular forms of aconitase and their interconversions (1984), Biochem. J., 221, 489-497.
[Ryden 1984] Ryden, L.; Ofverstedt, L.G.; Beinert, H.; Emptage, M.H.; Kennedy, M.C. Molecular weight of beef heart aconitase and stoichiometry of the components of its iron-sulfur cluster (1984), J. Biol. Chem., 259, 3141-3144.
[Robbins 1982] Robbins, A.H.; Stout, C.D.; Piszkiewicz, D.; Gawron, O.; Yoo, C.S.; Wang, B.C.; Sax, M. Single crystals of the iron-sulfur enzyme aconitase (1982), J. Biol. Chem., 257, 9061-9063.
[Lee 1977] Lee, J.; Chang, S.C.; Hahm, K.; Glaid, A.J.; Gawron, O.; Wang, B.C.; Yoo, C.S.; Sax, M. Crystals of pig heart aconitase (1977), J. Mol. Biol., 112, 531-534.
[Hattori 1981] Hattori, Y.; Hino, S. Inactivation by oxygen and stabilization by fluorocitrate of aconitase from Escherichia coli (1981), J. Gen. Appl. Microbiol., 27, 33-41.
[Kennedy 1972] Kennedy, S.C.; Rauner, R.; Gawron, O. On pig heart aconitase (1972), Biochem. Biophys. Res. Commun., 47, 740-745.
[Lauble 1996] Lauble, H.; Kennedy, M.C.; Emptage, M.H.; Beinert, H.; Stout, C.D. The reaction of fluorocitrate with aconitase and the crystal structure of the enzyme-inhibitor complex (1996), Proc. Natl. Acad. Sci. USA, 93, 13699-13703.
[Costello 1997] Costello, L.C.; Liu, Y.; Franklin, R.B.; Kennedy, M.C. Zinc inhibition of mitochondrial aconitase and its importance in citrate metabolism of prostate epithelial cells (1997), J. Biol. Chem., 272, 28875-28881.
[Kennedy 1992] Kennedy, M.C.; Mende-Mueller, L.; Blondin, G.A.; Beinert, H. Purification and characterization of cytosolic aconitase from beef liver and its relationship to the iron-responsive element binding protein [published erratum appears in Proc Natl Acad Sci U S A 1993 Mar 15;90(6):2556 (1992), Proc. Natl. Acad. Sci. USA, 89, 11730-11734.
[Bennett 1995] Bennett, B.; Gruer, M.J.; Guest, J.R.; Thomson, A.J. Spectroscopic characterisation of an aconitase (AcnA) of Escherichia coli (1995), Eur. J. Biochem., 233, 317-326.
[Zheng 1990] Zheng, L.; Andrews, P.C.; Hermodson, M.A.; Dixon, J.E.; Zalkin, H. Cloning and structural characterization of porcine heart aconitase (1990), J. Biol. Chem., 265, 2814-2821.
[Prodromou 1991] Prodromou, C.; Haynes, M.J.; Guest, J.R. The aconitase of Escherichia coli: purification of the enzyme and molecular cloning and map location of the gene (acn) (1991), J. Gen. Microbiol., 137, 2505-2515.
[Baldwin 1991] Baldwin, G.S.; Seet, K.L.; Callaghan, J.; Toncich, G.; Toh, B.H.; Moritz, R.L.; Rubira, M.R.; Simpson, R. Purification and partial amino acid sequence of human aconitase (1991), Protein Seq. Data Anal., 4, 63-67.
[Brock 2002] Brock, M.; Maerker, C.; Schuetz, A.; Voelker, U.; Buckel, W. Oxidation of propionate to pyruvate in Escherichia coli: Involvement of methylcitrate dehydratase and aconitase (2002), Eur. J. Biochem., 269, 6184-6194.
[Jordan 1999] Jordan, P.A.; Tang, Y.; Bradbury, A.J.; Thomson, A.J.; Guest, J.R. Biochemical and spectroscopic characterization of Escherichia coli aconitases (AcnA and AcnB) (1999), Biochem. J., 344, 739-746.
[Eprintsev 2002] Eprintsev, A.T.; Semenova, E.V.; Popov, V.N. Induction of aconitate hydratase in hepatocytes of starving rats (2002), Biochemistry (Moscow), 67, 795-801.
[Gehring 1999] Gehring, N.H.; Hentze, M.W.; Pantopoulos, K. Inactivation of both RNA binding and aconitase activities of iron regulatory protein-1 by quinone-induced oxidative stress (1999), J. Biol. Chem., 274, 6219-6225.
[Williams 2002] Williams, C.H.; Stillman, T.J.; Barynin, V.V.; Sedelnikova, S.E.; Tang, Y.; Green, J.; Guest, J.R.; Artymiuk, P.J. E. coli aconitase B structure reveals a HEAT-like domain with implications for protein-protein recognition (2002), Nat. Struct. Biol., 9, 447-452.
[Lloyd 1999] Lloyd, S.J.; Lauble, H.; Prasad, G.S.; Stout, C.D. The mechanism of aconitase:1.8 A resolution crystal structure of the S642A:citrate complex (1999), Protein Sci., 8, 2655-2662.
[Andreeshcheva 2004] Andreeshcheva, E.M.; Popova, T.N.; Artyukhov, V.G.; Matasova, L.V. Free radical oxidation and catalytic activity of aconitate hydratase in rat liver under normal conditions and during toxic hepatitis (2004), Bull. Exp. Biol. Med., 137, 352-354.
[Tang 2005] Tang, Y.; Guest, J.R.; Artymiuk, P.J.; Green, J. Switching aconitase B between catalytic and regulatory modes involves iron-dependent dimer formation (2005), Mol. Microbiol., 56, 1149-1158.
[Zhang 2007] Zhang, S.; Sandstroem, M.E.; Lanner, J.T.; Thorell, A.; Westerblad, H.; Katz, A. Activation of aconitase in mouse fast-twitch skeletal muscle during contraction-mediated oxidative stress (2007), Am. J. Physiol., 293, C1154-C1159.
[Tortora 2007] Tortora, V.; Quijano, C.; Freeman, B.; Radi, R.; Castro, L. Mitochondrial aconitase reaction with nitric oxide, S-nitrosoglutathione, and peroxynitrite: mechanisms and relative contributions to aconitase inactivation (2007), Free Radic. Biol. Med., 42, 1075-1088.
[Hunzinger 2006] Hunzinger, C.; Wozny, W.; Schwall, G.P.; Poznanovic, S.; Stegmann, W.; Zengerling, H.; Schoepf, R.; Groebe, K.; Cahill, M.A.; Osiewacz, H.D.; Jaegemann, N.; Bloch, M.; Dencher, N.A.; Krause, F.; Schrattenholz, A. Comparative profiling of the mammalian mitochondrial proteome: multiple aconitase-2 isoforms including N-formylkynurenine modifications as part of a protein biomarker signature for reactive oxidative species (2006), J. Proteome Res., 5, 625-633.
[Yarian 2006a] Yarian, C.S.; Toroser, D.; Sohal, R.S. Aconitase is the main functional target of aging in the citric acid cycle of kidney mitochondria from mice (2006), Mech. Ageing Dev., 127, 79-84.
[Tsuchiya 2009] Tsuchiya, D.; Shimizu, N.; Tomita, M. Cooperativity of two active sites in bacterial homodimeric aconitases (2009), Biochem. Biophys. Res. Commun., 379, 485-488.
[Matasova 2008] Matasova, L.V.; Popova, T.N. Aconitate hydratase of mammals under oxidative stress (2008), Biochemistry (Moscow), 73, 957-964.
[Tsuchiya 2008] Tsuchiya, D.; Shimizu, N.; Tomita, M. Versatile architecture of a bacterial aconitase B and its catalytic performance in the sequential reaction coupled with isocitrate dehydrogenase (2008), Biochim. Biophys. Acta, 1784, 1847-1856.
[Fernandes 2015] Fernandes, J.; Weddle, A.; Kinter, C.S.; Humphries, K.M.; Mather, T.; Szweda, L.I.; Kinter, M. Lysine acetylation activates mitochondrial aconitase in the heart (2015), Biochemistry, 54, 4008-4018 .
[Yarian 2006b] Yarian, C.S.; Toroser, D.; Sohal, R.S. Aconitase is the main functional target of aging in the citric acid cycle of kidney mitochondria from mice (2006), Mech. Ageing Dev., 127, 79-84 .